Farnesoic acid (cpd16290) in ModelSEED biochemistry

formula C15H23O2, charge -1, mass 235.0; SMILES CC(C)=CCC/C(C)=C/CC/C(C)=C/C(=O)[O-]; InChIKey WJHFZYAELPOJIV-IJFRVEDASA-M

Synonyms: (2-trans-6-trans) farnesoic acid; (2-trans-6-trans)-farnesoate; (2E,6E)-3,7,11-Trimethyl-2,6,10-dodecatrienoic acid; (2E,6E)-3,7,11-Trimethyl-dodeca-2,6,10-trienoic acid; (2E,6E)-3,7,11-trimethyl-2,6,10-dodecatrienoic acid; (2E,6E)-3,7,11-trimethyl-dodeca-2,6,10-trienoic acid; (2E,6E)-3,7,11-trimethyldodeca-2,6,10-trienoate; (2E,6E)-farnesenic acid

KEGG C16502; MetaCyc CPD-12585; ChEBI 83276

Formed in:
- Farnesal <=> Farnesoic acid (rxn11532)
- H2O + NAD + 2-trans,6-trans-Farnesal => NADH + 2 H+ + Farnesoic acid (rxn19111, EC 1.2.1.3, 1.2.1.94)
- H2O + NADP + 2-trans,6-trans-Farnesal => NADPH + 2 H+ + Farnesoic acid (rxn36330, EC 1.2.1.5)
Consumed in:
- Farnesoic acid <=> Methyl farnesoate (rxn11533)
- Farnesoic acid => Juvenile hormone III acid (rxn11542)
- S-Adenosyl-L-methionine + Farnesoic acid <=> S-Adenosyl-homocysteine + Methyl farnesoate (rxn21970, EC 2.1.1.-, 2.1.1.325)
- NADPH + O2 + H+ + Farnesoic acid => H2O + NADP + Juvenile hormone III acid (rxn22125, EC 1.14.13.-)
- NADPH + Farnesoic acid => H2O + NADP + artemisinic aldehyde (rxn36442, EC 1.2.1.5)
- NADH + Farnesoic acid => H2O + NAD + artemisinic aldehyde (rxn36443, EC 1.2.1.5)
- NADPH + 2 H+ + Farnesoic acid => H2O + NADP + (11R)-dihydroartemisinic aldehyde (rxn36444, EC 1.2.1.5)
- NADH + 2 H+ + Farnesoic acid => H2O + NAD + (11R)-dihydroartemisinic aldehyde (rxn36445, EC 1.2.1.5)
- O2 + Farnesoic acid + Reduced flavin <=> H2O + H+ + Flavin + Juvenile hormone III acid (rxn46921, EC 1.14.14.128)
- O2 + Farnesoic acid + reduced [NADPH--hemoprotein reductase] <=> H2O + H+ + Juvenile hormone III acid + oxidized [NADPH--hemoprotein reductase] (rxn51780)